Regulator: TNFRSF13C
Type: protein
Organism: Homo sapiens
Identifier: Q96RJ3
Protein name: Tumor necrosis factor receptor superfamily member 13C

Targets:
1. TNFRSF13C up-regulates B_cell_maturation (phenotype) (indirect). PMID 24432023
2. TNFRSF13C up-regulates Lymphoma (phenotype) (indirect). PMID 24432023
3. TNFRSF13C destabilizes TRAF3 by binding. PMID 20889926